Cobalamin (Cbl, vitamin B12) transport and metabolism

Organism: Homo sapiens
Source: Reactome R-HSA-196741

Vitamin B12 (cobalamin) is a water soluble vitamin, consisting of a planar corrin ring coordinating with a cobalt atom through four nitrogen atoms. A 5,6 dimethylbenzamidizole base coordinates with the cobalt atom in the lower axial position. Groups that can coordinate with the cobalt atom in the upper axial position include methyl (methylcobalamin, MetCbl), adenosyl (adenosylcobalamin, AdoCbl) and cyano (cyanocobalamin (CNCbl)). Only bacteria and archaea synthesise cobalamin so humans need a dietary intake to prevent deficiency. Food derived from animals provides cobalamins (RCbl) including MeCbl and AdoCbl. CNCbl, a semi synthetic form of the vitamin produced from bacterial hydroxocobalamin is provided by many pharmaceuticals, supplements, and food additives.
Cbl derivatives function as cofactors in two reactions, AdoCbl in the conversion of homocysteine to methionine and MetCbl in the conversion of L-methylmalonyl CoA to succinyl CoA. Both reactions are essential for normal human function, however, and defects in the steps by which Cbl or CNCbl is taken up from the diet, transported to metabolically active cells, and transformed to AdoCbl and MeCbl are associated with severe defects in blood formation and neural function (Banerjee et al. 2021, Froese & Gravel 2010, Green 2010, Nielsen et al. 2012, Quadros 2010; Seetharam 1999).
The overall process of Cbl utilization is presented here in three parts: its uptake from the diet into gut enterocytes, its release into the blood, circulation within the body (including renal re-uptake), and delivery to the cells where it is used, and its metabolism in those cells to generate AdoCbl and MeCbl.
PMID: 33797888, 22547309, 10448521, 21114891, 20185591, 19832808

Part of: Metabolism of water-soluble vitamins and cofactors
Child pathways:
- Transport of RCbl within the body
- Cobalamin (Cbl) metabolism
- Uptake of dietary cobalamins into enterocytes

Genes (sub-pathways included) (22): ABCC1, ABCD4, AMN, CBLIF, CD320, CTRB1, CTRB2, CUBN, LDLRAP1, LMBRD1, LRP2, MMAA, MMAB, MMACHC, MMADHC, MMUT, MTR, MTRR, PRSS1, PRSS3, TCN1, TCN2